Pathway figure: Cell-cell signaling and interaction, molecular transport, small molecular biochemistry
Paper: Transcriptome responses to heat stress in hypothalamus of a meat-type chicken. Hongyan Sun, et al. J Anim Sci Biotechnol. 2015;6(1):6. PMC4359534, F8
Text mining of the figure suggests these Homo sapiens genes: ADRB1, UCP3, NTS, ACTC1, LMX1A, NEB, NEDD9, SMAD3, AOAH

Caption: Cell-cell signaling and interaction, molecular transport, small molecular biochemistry. Pathway analysis of gene functions in broiler hypothalamus transcriptome in response to acute heat stress. Red color shows up-regulation and green color shows down-regulation (IPA). The intensity of green and red molecule colors indicates the degree of down or upregulation, respectively. White molecules are not differential expression, but are included to illustrate association with significantly up-regulated and down-regulated genes.
